Pathway: L-arginine biosynthesis
Organism: Bacillus cereus (strain AH187)

Class: Amino-acid biosynthesis

Regulator: Arginine repressor, gene argR (BCAH187_A4305), UniProt B7HNT8
  Location: Cytoplasm
  Function: Regulates arginine biosynthesis genes.

Sub-pathway: N(2)-acetyl-L-ornithine from L-glutamate
Step 2 of 4: Acetylglutamate kinase, gene argB (BCAH187_A4264), UniProt B7HNP7, EC 2.7.2.8
  N-acetyl-L-glutamate + ATP = N-acetyl-L-glutamyl 5-phosphate + ADP [RHEA:14629]
  Location: Cytoplasm
  Evidence for the pathway: by sequence model
Step 3 of 4: N-acetyl-gamma-glutamyl-phosphate reductase, gene argC (BCAH187_A4266), UniProt B7HNP9, EC 1.2.1.38
  N-acetyl-L-glutamate 5-semialdehyde + phosphate + NADP(+) = N-acetyl-L-glutamyl 5-phosphate + NADPH + H(+) [RHEA:21588]
  Location: Cytoplasm
  Evidence for the pathway: by sequence model

Sub-pathway: carbamoyl phosphate from bicarbonate
Step 1 of 1: Carbamoyl phosphate synthase large chain, gene carB (BCAH187_A3935), UniProt B7HLM0, EC 6.3.4.16, 6.3.5.5
  hydrogencarbonate + L-glutamine + 2 ATP + H2O = carbamoyl phosphate + L-glutamate + 2 ADP + phosphate + 2 H(+) [RHEA:18633]
  hydrogencarbonate + NH4(+) + 2 ATP = carbamoyl phosphate + 2 ADP + phosphate + 2 H(+) [RHEA:18029]
  Cofactors: Mg(2+), Mn(2+)
  Evidence for the pathway: by sequence model

Sub-pathway: L-arginine from L-ornithine and carbamoyl phosphate
Step 2 of 3: Argininosuccinate synthase, gene argG (BCAH187_A4764), UniProt B7HRS7, EC 6.3.4.5
  L-citrulline + L-aspartate + ATP = 2-(N(omega)-L-arginino)succinate + AMP + diphosphate + H(+) [RHEA:10932]
  Location: Cytoplasm
  Evidence for the pathway: by sequence model
Step 3 of 3: Argininosuccinate lyase, gene argH (BCAH187_A4763), UniProt B7HRS6, EC 4.3.2.1
  2-(N(omega)-L-arginino)succinate = fumarate + L-arginine [RHEA:24020]
  Location: Cytoplasm
  Evidence for the pathway: by sequence model
